A KEGG ortholog group

[Pathways]
Non-homologous end-joining (map03450)

[Diseases]
Severe combined immunodeficiency with microcephaly, growth retardation, and sensitivity to ionizing radiation (H00924)
Microphthalmia (H01027)

[Functional classification]
KEGG Orthology (KO) > Brite Hierarchies > Protein families: genetic information processing > DNA repair and recombination proteins
DNA repair and recombination proteins > Eukaryotic type > DSBR (double strand breaks repair) > NHEJ (non-homologous end-joining) > DNA Ligase 4 complex

The ortholog described above: non-homologous end-joining factor 1
KEGG ortholog K10980
Symbol: NHEJ1, XLF

[Genes in model organisms]
Homo sapiens (human): NHEJ1
Mus musculus (house mouse): Nhej1
Rattus norvegicus (rat): Nhej1
Danio rerio (zebrafish): nhej1

[References]
Tsai CJ et al. Cernunnos/XLF promotes the ligation of mismatched and noncohesive DNA ends. Proc Natl Acad Sci U S A 104:7851-6 (2007) doi:10.1073/pnas.0702620104
